T cell differentiation (SBML model, repository sybila/biodivine-boolean-models)

Publication: PMID 16542429

Regulatory network governing the differentiation of CD4+ T cells.

Compartments: extracellular; cytosol

Species
- IFNb [extracellular]: symbol S_1; fixed
- IL18 [extracellular]: symbol S_16; fixed
- IL12 [extracellular]: symbol S_18; fixed
- TCR [extracellular]: symbol S_21; fixed
- IRAK [cytosol]: symbol S_2; initial 0; levels 0-1. Interleukin-1 receptor-associated kinase 1 [Homo sapiens (human)] UniProt ID: P51617 Gene Name: IRAK1 NCBI Gene ID: 3654
- STAT1 [cytosol]: symbol S_3; initial 0; levels 0-1. Signal transducer and activator of transcription 1 Uniport ID: P42224 Gene Name: STAT1 Gene ID: 6772
- IL10R [cytosol]: symbol S_4; initial 0; levels 0-1. Interleukin 10 receptor
- SOCS1 [cytosol]: symbol S_5; initial 0; levels 0-1. Suppressor of cytokine signaling 1 Uniprot ID: O15524 Gene Name: SOCS1 Gene ID: 8651
- IFNgR [cytosol]: symbol S_6; initial 0; levels 0-1. interferon gamma receptor 1 [Homo sapiens (human)] Uniprot ID: P15260 Gene Name: IFNGR1 NCBI Gene ID: 3459 Interferon gamma receptor2 (interferon gamma transducer 1) [Homo sapiens (human)] Uniprot ID: P38484 Gene Name: IFNGR2 NCBI Gene ID: 3460
- IL10 [cytosol]: symbol S_7; initial 0; levels 0-1. Interleukin 10
- IL4 [cytosol]: symbol S_8; initial 0; levels 0-1. Interleukin 4 [Homo sapiens (human)] UniProt ID: P05112 Gene Name: IL4 NCBI Gene ID: 3565
- NFAT [cytosol]: symbol S_9; initial 0; levels 0-1. Nuclear factor of activated T-cells, cytoplasmic 1 Uniprot ID: O95644 Gene: NFATC1
- IL4R [cytosol]: symbol S_10; initial 0; levels 0-1. Interleukin 4 receptor [Homo sapiens (human)] UniProt ID: P24394 Gene Name: IL4R NCBI Gene ID: 3566
- IFNbR [cytosol]: symbol S_11; initial 0; levels 0-1. interferon beta receptor [Homo sapiens (human)]
- IL12R [cytosol]: symbol S_12; initial 0; levels 0-1. Interleukin 12 receptor, beta 1 [Homo sapiens(human)] UniProt ID: P42701 Gene Name: IL12RB1 NCBI Gene ID: 3594 Interleukin 12 receptor, beta 2 [Homo sapiens(human)] UniProt ID: Q99665 Gene Name: IL12RB2 NCBi Gene ID: 3595
- JAK1 [cytosol]: symbol S_13; initial 0; levels 0-1
- STAT3 [cytosol]: symbol S_14; initial 0; levels 0-1. Signal transducer and activator of transcription 3 Uniprot ID: P40763 Gene: STAT3
- STAT4 [cytosol]: symbol S_15; initial 0; levels 0-1. Signal transducer and activator of transcription 4 [Homo sapiens(human)] UniProt ID: Q14765 Gene Name: STAT4 NCBI Gene ID: 6775
- IFNg [cytosol]: symbol S_17; initial 0; levels 0-1. Interferon, gamma [Homo sapiens(human)] UniProt Accession ID: P01579 Gene Name: IFNG NCBI Gene ID: 3458
- STAT6 [cytosol]: symbol S_19; initial 0; levels 0-1. Signal transducer and activator of transcription 6, interleukin-4 induced [Homo sapiens(human)] UniProt ID: P42226 Gene Name: STAT6 NCBI Gene ID: 6778
- IL18R [cytosol]: symbol S_20; initial 0; levels 0-1. Interleukin 18receptor 1 [Homo sapiens (human)] UniProt ID: Q13478 Gene Name: IL18R1 NCBI Gene Name: 8809
- GATA3 [cytosol]: symbol S_22; initial 0; levels 0-1. Gene Name: GATA3 GATA binding protein 3 [Homo sapiens(human)] NCBI Gene ID: 2625 UniProt Accession ID: P23771
- Tbet [cytosol]: symbol S_23; initial 0; levels 0-1. T-box expressed in T cells T-box 21 (TBX21) UniProt Accession ID: Q9UL17 Gene Name: TBX21 NCBI Gene ID: 30009 Eomesodermin homolog (Xenopus laevis) (EOMES) UniProt Accession ID: P79944 Gene Name: tbx21 NCBI Gene ID: 495078

Logical rules
- IRAK [cytosol]: level 1 if S_20 = 1; otherwise 0
   inputs: IL18R [cytosol] (activates)
   IRAK is activated by IL18R
- STAT1 [cytosol]: level 1 if S_13 = 1 or S_11 = 1; otherwise 0
   inputs: IFNbR [cytosol] (activates), JAK1 [cytosol] (activates)
   STAT1 is activated by IFNgR OR JAK1.
- IL10R [cytosol]: level 1 if S_7 = 1; otherwise 0
   inputs: IL10 [cytosol] (activates)
   IL receptor is activated by its ligand, IL10
- SOCS1 [cytosol]: level 1 if S_3 = 1 or S_23 = 1; otherwise 0
   inputs: Tbet [cytosol] (activates), STAT1 [cytosol] (activates)
   STAT1 or Tbet can activate SOCS1
- IFNgR [cytosol]: level 1 if S_17 = 1; otherwise 0
   inputs: IFNg [cytosol] (activates)
   IFNg receptor is activated by IFNg.
- IL10 [cytosol]: level 1 if S_22 = 1; otherwise 0
   inputs: GATA3 [cytosol] (activates)
   GATA3 induces IL10.
- IL4 [cytosol]: level 1 if S_22 = 1 and not (S_3 = 1); otherwise 0
   inputs: GATA3 [cytosol] (activates), STAT1 [cytosol] (inhibits)
   IL4 is activated by GATA3, and inihibited by STAT1.
- NFAT [cytosol]: level 1 if S_21 = 1; otherwise 0
   inputs: TCR [extracellular] (activates)
   NFAT is activated by TCR
- IL4R [cytosol]: level 1 if S_8 = 1 and not (S_5 = 1); otherwise 0
   inputs: SOCS1 [cytosol] (inhibits), IL4 [cytosol] (activates)
   IL4 receptor is activated by IL4, and inhibited by SOCS1.
- IFNbR [cytosol]: level 1 if S_1 = 1; otherwise 0
   inputs: IFNb [extracellular] (activates)
   IFNbR is activated upon ligand binding (INFb)
- IL12R [cytosol]: level 1 if S_18 = 1; otherwise 0
   inputs: IL12 [extracellular] (activates)
   IL12 receptor is activated by IL12.
- JAK1 [cytosol]: level 1 if S_6 = 1 and not (S_5 = 1); otherwise 0
   inputs: SOCS1 [cytosol] (inhibits), IFNgR [cytosol] (activates)
- STAT3 [cytosol]: level 1 if S_4 = 1; otherwise 0
   inputs: IL10R [cytosol] (activates)
   Stat3 is activated by IL10R
- STAT4 [cytosol]: level 1 if S_12 = 1 and not (S_22 = 1); otherwise 0
   inputs: GATA3 [cytosol] (inhibits), IL12R [cytosol] (activates)
   IL12R activates whereas GATA3 inhibits STAT4.
- IFNg [cytosol]: level 1 if S_23 = 1 and not (S_14 = 1) or S_15 = 1 and not (S_14 = 1) or S_2 = 1 and not (S_14 = 1) or S_9 = 1 and not (S_14 = 1); otherwise 0
   inputs: STAT3 [cytosol] (inhibits), Tbet [cytosol] (activates), STAT4 [cytosol] (activates), IRAK [cytosol] (activates), NFAT [cytosol] (activates)
   IFNg is activated by Tbet, STAT4, OR IRAK.
- STAT6 [cytosol]: level 1 if S_10 = 1; otherwise 0
   inputs: IL4R [cytosol] (activates)
   IL4R is activated by STAT6
- IL18R [cytosol]: level 1 if S_16 = 1 and not (S_19 = 1); otherwise 0
   inputs: STAT6 [cytosol] (inhibits), IL18 [extracellular] (activates)
   IL18R is activated by IL18, and inhibited by STAT6
- GATA3 [cytosol]: level 1 if S_19 = 1 and not (S_23 = 1) or S_22 = 1 and not (S_23 = 1); otherwise 0
   inputs: STAT6 [cytosol] (activates), GATA3 [cytosol] (activates), Tbet [cytosol] (inhibits)
   GATA3 is activated by STAT6 or GATA3. GATA3 is inhibited by T-bet.
- Tbet [cytosol]: level 1 if S_23 = 1 and not (S_22 = 1) or S_3 = 1 and not (S_22 = 1); otherwise 0
   inputs: GATA3 [cytosol] (inhibits), Tbet [cytosol] (activates), STAT1 [cytosol] (activates)
   Tbet is activated by STAT1 or Tbet. GATA3 inhibits Tbet.